sog-3 (WB:WBGene00004936)
Organism: Caenorhabditis elegans
Type: Gene Ontology causal activity model

Annotated activities:
- WBGene00004936 acts causally upstream of or within germ cell development [PMID 8307319]
- WBGene00004936 acts causally upstream of or within embryo development ending in birth or egg hatching [PMID 8307319]